MNXR117838: reaction in the MetaNetX namespace

Reaction: a reduced flavin + O2 + N-hydroxy-L-hexahomomethionine = an oxidized flavin + N,N-dihydroxy-L-hexahomomethionine + H2O
Not balanced or not checked.
Compounds:
- a reduced flavin (MNXM728238; chebi:62787), C12H11N4O2*, charge 0, SMILES [*]N1C2=CC(C)=C(C)C=C2NC2=C1NC(=O)NC2=O
- O2 (MNXM735438; chebi:15379), O2, charge 0, SMILES O=O
- N-hydroxy-L-hexahomomethionine (MNXM736765; chebi:134672), C11H22NO3S, charge -1, SMILES CSCCCCCCCC[C@H](NO)C(=O)[O-]
- an oxidized flavin (MNXM729100; chebi:60531), C12H8N4O2*, charge -1, SMILES [*]N1C2=CC(C)=C(C)C=C2N=C2C(=O)[N-]C(=O)N=C21
- N,N-dihydroxy-L-hexahomomethionine (MNXM736678; chebi:134673), C11H22NO4S, charge -1, SMILES CSCCCCCCCC[C@@H](C(=O)[O-])N(O)O
- H2O (WATER; mnx:WATER), H2O, charge 0, SMILES [H]O[H]

The same reaction in each source database:
- MetaCyc RXN-12990: N-hydroxyhexahomomethioniate + dioxygen + a reduced [NADPH-hemoprotein reductase] => N,N-dihydroxyhexahomomethioniate + H2O + an oxidized [NADPH-hemoprotein reductase]
